NEM1, Nem1p (Saccharomyces cerevisiae S288c)
============================================

Lipid-related gene in the LIPID MAPS Proteome Database (LMP007453). Gene ID 856393. UniProt P38757.

Synonyms: -
Alternate names: Nem1p
EC Number: 3.1.3.16
Catalytic Activity: [a protein]-serine/threonine phosphate + H(2)O = [a protein]-serine/threonine + phosphate.
Function: Essential for the formation of a spherical nucleus and meiotic division. Catalytic component of the NEM1-SPO7 complex which acts as a phosphatase and dephosphorylates SMP2. {ECO:0000269 PubMed:15889145, ECO:0000269 PubMed:9822591}.
Similarity: Belongs to the Dullard family. {ECO:0000305}.
Similarity: Contains 1 FCP1 homology domain. {ECO:0000255 PROSITE- ProRule:PRU00336}.
Subcellular Location: Endoplasmic reticulum membrane {ECO:0000269 PubMed:9822591}; Single-pass membrane protein {ECO:0000269 PubMed:9822591}. Nucleus membrane {ECO:0000269 PubMed:9822591}; Single-pass membrane protein {ECO:0000269 PubMed:9822591}.
Subunit: Component of the NEM1-SPO7 complex. {ECO:0000269 PubMed:9822591}.
Domains: Dullard phosphatase domain, eukaryotic; HAD-like domain; NLI interacting factor